aurachin B epoxide (cpd31827) in ModelSEED biochemistry

formula C25H32NO3, charge -1, mass 395.541; SMILES CC(C)=CCC/C(C)=C/CCC1(C)OC1Cc1c([O-])c(C)[n+]([O-])c2ccccc12; InChIKey BXVJMAHFHWAYHD-LDADJPATSA-M

MetaCyc CPD-15912

Formed in:
- O2 + H+ + NADH-P-OR-NOP + aurachin B <=> H2O + NAD-P-OR-NOP + aurachin B epoxide (rxn47096)
Consumed in:
- H+ + aurachin B epoxide <=> aurachin A (rxn45516)